SSX6P (Homo sapiens): relations recorded in Comparative Toxicogenomics Database

SSX6P is affected by 5-aza-2'-deoxycytidine [PMID 21856257]; benzo[a]pyrene [PMID 27901495].